TRRAP: innate immunity interactions
Curated in InnateDB. Organism: Homo sapiens.

- EED physically associates with TRRAP (physical association). anti bait coimmunoprecipitation, epithelial cell, prostate gland, PMID 24457600